Relations of Homo sapiens LINC01433 in Comparative Toxicogenomics Database, through Pathway Commons

LINC01433 is affected by aristolochic acid A [PMID 33212167]; gold molecular entity [PMID 34973136]; malathion [PMID 37047231]; methylisothiazolinone [PMID 31629900].